Curated chemical-gene interactions, Comparative Toxicogenomics Database (part 3 of 5)
Organism: Homo sapiens

- [the compound binds to Copper] which results in increased expression of HMOX1 protein (PMID 20971185)
- [the compound binds to Copper] which results in decreased expression of HNRNPA2B1 mRNA (PMID 20971185)
- [the compound binds to Copper] which results in decreased expression of HNRNPA3 mRNA (PMID 20971185)
- [the compound binds to Copper] which results in decreased expression of HNRNPC mRNA (PMID 20971185)
- [the compound binds to Copper] which results in decreased expression of HNRNPD mRNA (PMID 20971185)
- [the compound binds to Copper] which results in decreased expression of HNRNPM mRNA (PMID 20971185)
- [the compound binds to Copper] which results in decreased expression of HNRNPU mRNA (PMID 20971185)
- [the compound binds to Copper] which results in decreased expression of HNRNPUL1 mRNA (PMID 20971185)
- [the compound binds to Copper] which results in increased expression of HOXA1 mRNA (PMID 20971185)
- [the compound binds to Copper] which results in decreased expression of HOXA13 mRNA (PMID 20971185)
- [the compound binds to Copper] which results in decreased expression of HOXB13 mRNA (PMID 20971185)
- [the compound binds to Copper] which results in decreased expression of HPGD mRNA (PMID 20971185)
- [the compound binds to Copper] which results in decreased expression of HPS3 mRNA (PMID 20971185)
- [the compound binds to Copper] which results in increased expression of HRG mRNA (PMID 20971185)
- [the compound binds to Copper] which results in decreased expression of HS3ST5 mRNA (PMID 20971185)
- [the compound binds to Copper] which results in decreased expression of HSD17B2 mRNA (PMID 20971185)
- [the compound binds to Copper] which results in increased expression of HSPA13 mRNA (PMID 20971185)
- [the compound binds to Copper] which results in increased expression of HSPA1L mRNA (PMID 20971185)
- [the compound binds to Copper] which results in decreased expression of HSPA4 mRNA (PMID 20971185)
- [the compound binds to Copper] which results in increased expression of HSPA5 mRNA (PMID 20971185)
- [the compound binds to Copper] which results in increased expression of HSPA6 mRNA (PMID 20971185)
- [the compound binds to Copper] which results in increased expression of HSPA6 protein (PMID 20971185)
- [the compound binds to Copper] which results in increased expression of HSPB8 mRNA (PMID 20971185)
- [the compound binds to Copper] which results in increased expression of HSPBAP1 mRNA (PMID 20971185)
- [the compound binds to Copper] which results in decreased expression of HSPD1 mRNA (PMID 20971185)
- [the compound binds to Copper] which results in decreased expression of HSPG2 mRNA (PMID 20971185)
- [the compound binds to Copper] which results in decreased expression of HTR1E mRNA (PMID 20971185)
- [the compound binds to Copper] which results in decreased expression of HTRA1 mRNA (PMID 20971185)
- [the compound binds to Copper] which results in increased expression of HYOU1 mRNA (PMID 20971185)
- [the compound binds to Copper] which results in decreased expression of ICMT mRNA (PMID 20971185)
- [the compound binds to Copper] which results in increased expression of IDH1 mRNA (PMID 20971185)
- [the compound binds to Copper] which results in decreased expression of IDH3A mRNA (PMID 20971185)
- [the compound binds to Copper] which results in increased expression of IDS mRNA (PMID 20971185)
- [the compound binds to Copper] which results in increased expression of IER5 mRNA (PMID 20971185)
- [the compound binds to Copper] which results in increased expression of IFI16 mRNA (PMID 20971185)
- [the compound binds to Copper] which results in decreased expression of IFI30 mRNA (PMID 20971185)
- [the compound binds to Copper] which results in increased expression of IFI44 mRNA (PMID 20971185)
- [the compound binds to Copper] which results in increased expression of IFIT3 mRNA (PMID 20971185)
- [the compound binds to Copper] which results in increased expression of IFITM10 mRNA (PMID 20971185)
- [the compound binds to Copper] which results in increased expression of IFRD1 mRNA (PMID 20971185)
- [the compound binds to Copper] which results in decreased expression of IFT57 mRNA (PMID 20971185)
- [the compound binds to Copper] which results in increased expression of IGF2R mRNA (PMID 20971185)
- [the compound binds to Copper] which results in increased expression of IGHA1 mRNA (PMID 20971185)
- [the compound binds to Copper] which results in increased expression of IKBKG mRNA (PMID 20971185)
- [the compound binds to Copper] which results in increased expression of IL11 mRNA (PMID 20971185)
- [the compound binds to Copper] which results in increased expression of IL13RA2 mRNA (PMID 20971185)
- [the compound binds to Copper] which results in increased expression of IL15 mRNA (PMID 20971185)
- [the compound binds to Copper] which results in increased expression of IL1RL1 mRNA (PMID 20971185)
- [the compound binds to Copper] which results in decreased expression of IL20RA mRNA (PMID 20971185)
- [the compound binds to Copper] which results in increased expression of IL20RB mRNA (PMID 20971185)
- [the compound binds to Copper] which results in increased expression of IL32 mRNA (PMID 20971185)
- [the compound binds to Copper] which results in increased expression of IL6ST mRNA (PMID 20971185)
- [the compound binds to Copper] which results in increased expression of IL7R mRNA (PMID 20971185)
- [the compound binds to Copper] which results in increased expression of INPP4B mRNA (PMID 20971185)
- [the compound binds to Copper] which results in increased expression of INSIG1 mRNA (PMID 20971185)
- [the compound binds to Copper] which results in increased expression of INTU mRNA (PMID 20971185)
- [the compound binds to Copper] which results in increased expression of IRS2 mRNA (PMID 20971185)
- [the compound binds to Copper] which results in increased expression of ITGA3 mRNA (PMID 20971185)
- [the compound binds to Copper] which results in decreased expression of ITGB8 mRNA (PMID 20971185)
- [the compound binds to Copper] which results in decreased expression of ITGBL1 mRNA (PMID 20971185)
- [the compound binds to Copper] which results in decreased expression of JAG2 mRNA (PMID 20971185)
- [the compound binds to Copper] which results in decreased expression of JAKMIP1 mRNA (PMID 20971185)
- [the compound binds to Copper] which results in decreased expression of JCAD mRNA (PMID 20971185)
- [the compound binds to Copper] which results in increased expression of JDP2 mRNA (PMID 20971185)
- [the compound binds to Copper] which results in decreased expression of JMJD4 mRNA (PMID 20971185)
- [the compound binds to Copper] which results in increased expression of JMY mRNA (PMID 20971185)
- [the compound binds to Copper] which results in decreased expression of JPH1 mRNA (PMID 20971185)
- [the compound binds to Copper] which results in decreased expression of JPT2 mRNA (PMID 20971185)
- [the compound binds to Copper] which results in increased expression of JUN mRNA (PMID 20971185)
- [the compound binds to Copper] which results in decreased expression of KATNB1 mRNA (PMID 20971185)
- [the compound binds to Copper] which results in decreased expression of KAZALD1 mRNA (PMID 20971185)
- [the compound binds to Copper] which results in increased expression of KBTBD8 mRNA (PMID 20971185)
- [the compound binds to Copper] which results in decreased expression of KCNG3 mRNA (PMID 20971185)
- [the compound binds to Copper] which results in increased expression of KCNIP4 mRNA (PMID 20971185)
- [the compound binds to Copper] which results in decreased expression of KCNJ6 mRNA (PMID 20971185)
- [the compound binds to Copper] which results in decreased expression of KCNK2 mRNA (PMID 20971185)
- [the compound binds to Copper] which results in decreased expression of KCNMB4 mRNA (PMID 20971185)
- [the compound binds to Copper] which results in decreased expression of KCNN4 mRNA (PMID 20971185)
- [the compound binds to Copper] which results in decreased expression of KCNT2 mRNA (PMID 20971185)
- [the compound binds to Copper] which results in decreased expression of KCTD12 mRNA (PMID 20971185)
- [the compound binds to Copper] which results in decreased expression of KCTD14 mRNA (PMID 20971185)
- [the compound binds to Copper] which results in decreased expression of KDM1A mRNA (PMID 20971185)
- [the compound binds to Copper] which results in decreased expression of KDM2B mRNA (PMID 20971185)
- [the compound binds to Copper] which results in increased expression of KDM3A mRNA (PMID 20971185)
- [the compound binds to Copper] which results in increased expression of KDM7A mRNA (PMID 20971185)
- [the compound binds to Copper] which results in decreased expression of KHDC1L mRNA (PMID 20971185)
- [the compound binds to Copper] which results in decreased expression of KIAA1586 mRNA (PMID 20971185)
- [the compound binds to Copper] which results in decreased expression of KIF11 mRNA (PMID 20971185)
- [the compound binds to Copper] which results in decreased expression of KIF15 mRNA (PMID 20971185)
- [the compound binds to Copper] which results in decreased expression of KIF18B mRNA (PMID 20971185)
- [the compound binds to Copper] which results in decreased expression of KIF20A mRNA (PMID 20971185)
- [the compound binds to Copper] which results in decreased expression of KIF23 mRNA (PMID 20971185)
- [the compound binds to Copper] which results in decreased expression of KIF2C mRNA (PMID 20971185)
- [the compound binds to Copper] which results in decreased expression of KIF4A mRNA (PMID 20971185)
- [the compound binds to Copper] which results in decreased expression of KIF5C mRNA (PMID 20971185)
- [the compound binds to Copper] which results in decreased expression of KIF9 mRNA (PMID 20971185)
- [the compound binds to Copper] which results in decreased expression of KIFC1 mRNA (PMID 20971185)
- [the compound binds to Copper] which results in increased expression of KLF7 mRNA (PMID 20971185)
- [the compound binds to Copper] which results in increased expression of KLHDC7B mRNA (PMID 20971185)
- [the compound binds to Copper] which results in decreased expression of KLHL13 mRNA (PMID 20971185)
- [the compound binds to Copper] which results in increased expression of KLHL20 mRNA (PMID 20971185)
- [the compound binds to Copper] which results in increased expression of KLHL24 mRNA (PMID 20971185)
- [the compound binds to Copper] which results in increased expression of KLHL28 mRNA (PMID 20971185)
- [the compound binds to Copper] which results in increased expression of KLHL4 mRNA (PMID 20971185)
- [the compound binds to Copper] which results in increased expression of KLHL9 mRNA (PMID 20971185)
- [the compound binds to Copper] which results in increased expression of KMT5B mRNA (PMID 20971185)
- [the compound binds to Copper] which results in increased expression of KRT34 mRNA (PMID 20971185)
- [the compound binds to Copper] which results in increased expression of KRT7 mRNA (PMID 20971185)
- [the compound binds to Copper] which results in increased expression of KRT75 mRNA (PMID 20971185)
- [the compound binds to Copper] which results in increased expression of KRT80 mRNA (PMID 20971185)
- [the compound binds to Copper] which results in increased expression of KRT81 mRNA (PMID 20971185)
- [the compound binds to Copper] which results in increased expression of KYNU mRNA (PMID 20971185)
- [the compound binds to Copper] which results in increased expression of L1CAM mRNA (PMID 20971185)
- [the compound binds to Copper] which results in increased expression of LACC1 mRNA (PMID 20971185)
- [the compound binds to Copper] which results in increased expression of LAMB3 mRNA (PMID 20971185)
- [the compound binds to Copper] which results in increased expression of LAMC2 mRNA (PMID 20971185)
- [the compound binds to Copper] which results in increased expression of LAMP2 mRNA (PMID 20971185)
- [the compound binds to Copper] which results in increased expression of LAMP3 mRNA (PMID 20971185)
- [the compound binds to Copper] which results in increased expression of LAMTOR3 mRNA (PMID 20971185)
- [the compound binds to Copper] which results in decreased expression of LAPTM4B mRNA (PMID 20971185)
- [the compound binds to Copper] which results in increased expression of LARP6 mRNA (PMID 20971185)
- [the compound binds to Copper] which results in decreased expression of LARS2 mRNA (PMID 20971185)
- [the compound binds to Copper] which results in increased expression of LATS2 mRNA (PMID 20971185)
- [the compound binds to Copper] which results in increased expression of LCN2 mRNA (PMID 20971185)
- [the compound binds to Copper] which results in decreased expression of LFNG mRNA (PMID 20971185)
- [the compound binds to Copper] which results in increased expression of LGALS8 mRNA (PMID 20971185)
- [the compound binds to Copper] which results in decreased expression of LGR5 mRNA (PMID 20971185)
- [the compound binds to Copper] which results in increased expression of LHFPL6 mRNA (PMID 20971185)
- [the compound binds to Copper] which results in decreased expression of LIG1 mRNA (PMID 20971185)
- [the compound binds to Copper] which results in increased expression of LIMA1 mRNA (PMID 20971185)
- [the compound binds to Copper] which results in decreased expression of LIMCH1 mRNA (PMID 20971185)
- [the compound binds to Copper] which results in decreased expression of LINC00261 mRNA (PMID 20971185)
- [the compound binds to Copper] which results in increased expression of LINC00304 mRNA (PMID 20971185)
- [the compound binds to Copper] which results in increased expression of LINC00520 mRNA (PMID 20971185)
- [the compound binds to Copper] which results in decreased expression of LMBR1 mRNA (PMID 20971185)
- [the compound binds to Copper] which results in decreased expression of LMNB1 mRNA (PMID 20971185)
- [the compound binds to Copper] which results in decreased expression of LMNB2 mRNA (PMID 20971185)
- [the compound binds to Copper] which results in decreased expression of LPAR6 mRNA (PMID 20971185)
- [the compound binds to Copper] which results in increased expression of LPP mRNA (PMID 20971185)
- [the compound binds to Copper] which results in increased expression of LPXN mRNA (PMID 20971185)
- [the compound binds to Copper] which results in decreased expression of LRATD1 mRNA (PMID 20971185)
- [the compound binds to Copper] which results in decreased expression of LRIG3 mRNA (PMID 20971185)
- [the compound binds to Copper] which results in decreased expression of LRP8 mRNA (PMID 20971185)
- [the compound binds to Copper] which results in decreased expression of LRRC20 mRNA (PMID 20971185)
- [the compound binds to Copper] which results in decreased expression of LRRC34 mRNA (PMID 20971185)
- [the compound binds to Copper] which results in decreased expression of LRRC45 mRNA (PMID 20971185)
- [the compound binds to Copper] which results in increased expression of LRRC49 mRNA (PMID 20971185)
- [the compound binds to Copper] which results in decreased expression of LSS mRNA (PMID 20971185)
- [the compound binds to Copper] which results in increased expression of LTBP2 mRNA (PMID 20971185)
- [the compound binds to Copper] which results in increased expression of LURAP1L mRNA (PMID 20971185)
- [the compound binds to Copper] which results in decreased expression of LY6E mRNA (PMID 20971185)
- [the compound binds to Copper] which results in increased expression of LY96 mRNA (PMID 20971185)
- [the compound binds to Copper] which results in decreased expression of LYAR mRNA (PMID 20971185)
- [the compound binds to Copper] which results in increased expression of LYSMD3 mRNA (PMID 20971185)
- [the compound binds to Copper] which results in decreased expression of MACROH2A2 mRNA (PMID 20971185)
- [the compound binds to Copper] which results in increased expression of MAFF mRNA (PMID 20971185)
- [the compound binds to Copper] which results in increased expression of MAFG mRNA (PMID 20971185)
- [the compound binds to Copper] which results in decreased expression of MAGEE1 mRNA (PMID 20971185)
- [the compound binds to Copper] which results in decreased expression of MAGOHB mRNA (PMID 20971185)
- [the compound binds to Copper] which results in increased expression of MALAT1 mRNA (PMID 20971185)
- [the compound binds to Copper] which results in decreased expression of MAML2 mRNA (PMID 20971185)
- [the compound binds to Copper] which results in increased expression of MAP1B mRNA (PMID 20971185)
- [the compound binds to Copper] which results in increased expression of MAP1LC3B mRNA (PMID 20971185)
- [the compound binds to Copper] which results in increased expression of MAP2 mRNA (PMID 20971185)
- [the compound binds to Copper] which results in decreased expression of MAP2K6 mRNA (PMID 20971185)
- [the compound binds to Copper] which results in decreased expression of MAP3K5 mRNA (PMID 20971185)
- [the compound binds to Copper] which results in decreased expression of MAP6D1 mRNA (PMID 20971185)
- [the compound binds to Copper] which results in decreased expression of MAPK12 mRNA (PMID 20971185)
- [the compound binds to Copper] which results in decreased expression of MARVELD1 mRNA (PMID 20971185)
- [the compound binds to Copper] which results in increased expression of MATN2 mRNA (PMID 20971185)
- [the compound binds to Copper] which results in increased expression of MAX mRNA (PMID 20971185)
- [the compound binds to Copper] which results in increased expression of MBD1 mRNA (PMID 20971185)
- [the compound binds to Copper] which results in decreased expression of MBD3 mRNA (PMID 20971185)
- [the compound binds to Copper] which results in increased expression of MBNL1 mRNA (PMID 20971185)
- [the compound binds to Copper] which results in decreased expression of MBNL3 mRNA (PMID 20971185)
- [the compound binds to Copper] which results in decreased expression of MCAM mRNA (PMID 20971185)
- [the compound binds to Copper] which results in decreased expression of MCCC2 mRNA (PMID 20971185)
- [the compound binds to Copper] which results in decreased expression of MCM10 mRNA (PMID 20971185)
- [the compound binds to Copper] which results in decreased expression of MCM2 mRNA (PMID 20971185)
- [the compound binds to Copper] which results in decreased expression of MCM3 mRNA (PMID 20971185)
- [the compound binds to Copper] which results in decreased expression of MCM4 mRNA (PMID 20971185)
- [the compound binds to Copper] which results in decreased expression of MCM5 mRNA (PMID 20971185)
- [the compound binds to Copper] which results in decreased expression of MCM6 mRNA (PMID 20971185)
- [the compound binds to Copper] which results in decreased expression of MCM7 mRNA (PMID 20971185)
- [the compound binds to Copper] which results in decreased expression of MCMBP mRNA (PMID 20971185)
- [the compound binds to Copper] which results in decreased expression of MCTP2 mRNA (PMID 20971185)
- [the compound binds to Copper] which results in decreased expression of MDM1 mRNA (PMID 20971185)
- [the compound binds to Copper] which results in increased expression of MDM4 mRNA (PMID 20971185)
- [the compound binds to Copper] which results in decreased expression of MED22 mRNA (PMID 20971185)
- [the compound binds to Copper] which results in decreased expression of MED25 mRNA (PMID 20971185)
- [the compound binds to Copper] which results in increased expression of MERTK mRNA (PMID 20971185)
- [the compound binds to Copper] which results in decreased expression of METTL9 mRNA (PMID 20971185)
- [the compound binds to Copper] which results in decreased expression of MEX3A mRNA (PMID 20971185)
- [the compound binds to Copper] which results in increased expression of MFAP2 mRNA (PMID 20971185)
- [the compound binds to Copper] which results in increased expression of MIA2 mRNA (PMID 20971185)
- [the compound binds to Copper] which results in decreased expression of MIPEP mRNA (PMID 20971185)
- [the compound binds to Copper] which results in increased expression of MIR22HG mRNA (PMID 20971185)
- [the compound binds to Copper] which results in increased expression of MIR7-3HG mRNA (PMID 20971185)
- [the compound binds to Copper] which results in decreased expression of MKI67 mRNA (PMID 20971185)
- [the compound binds to Copper] which results in increased expression of MLLT11 mRNA (PMID 20971185)
- [the compound binds to Copper] which results in decreased expression of MMACHC mRNA (PMID 20971185)
- [the compound binds to Copper] which results in increased expression of MMP10 mRNA (PMID 20971185)
- [the compound binds to Copper] which results in decreased expression of MMP13 mRNA (PMID 20971185)
- [the compound binds to Copper] which results in increased expression of MMP3 mRNA (PMID 20971185)
- [the compound binds to Copper] which results in decreased expression of MND1 mRNA (PMID 20971185)
- [the compound binds to Copper] which results in decreased expression of MNS1 mRNA (PMID 20971185)
- [the compound binds to Copper] which results in decreased expression of MOB3B mRNA (PMID 20971185)
- [the compound binds to Copper] which results in increased expression of MOCOS mRNA (PMID 20971185)
- [the compound binds to Copper] which results in increased expression of MORF4L2 mRNA (PMID 20971185)
- [the compound binds to Copper] which results in increased expression of MOSPD2 mRNA (PMID 20971185)
- [the compound binds to Copper] which results in decreased expression of MPI mRNA (PMID 20971185)
- [the compound binds to Copper] which results in increased expression of MPP7 mRNA (PMID 20971185)
- [the compound binds to Copper] which results in decreased expression of MPZL2 mRNA (PMID 20971185)
- [the compound binds to Copper] which results in decreased expression of MRI1 mRNA (PMID 20971185)
- [the compound binds to Copper] which results in decreased expression of MRPL12 mRNA (PMID 20971185)
- [the compound binds to Copper] which results in decreased expression of MRPL16 mRNA (PMID 20971185)
- [the compound binds to Copper] which results in decreased expression of MRPL23 mRNA (PMID 20971185)
- [the compound binds to Copper] which results in decreased expression of MRPL4 mRNA (PMID 20971185)
- [the compound binds to Copper] which results in decreased expression of MRPS26 mRNA (PMID 20971185)
- [the compound binds to Copper] which results in decreased expression of MSH2 mRNA (PMID 20971185)
- [the compound binds to Copper] which results in decreased expression of MSH6 mRNA (PMID 20971185)
- [the compound binds to Copper] which results in decreased expression of MSI2 mRNA (PMID 20971185)
- [the compound binds to Copper] which results in increased expression of MSRB3 mRNA (PMID 20971185)
- [the compound binds to Copper] which results in increased expression of MT1E mRNA (PMID 20971185)
- [the compound binds to Copper] which results in increased expression of MT1F mRNA (PMID 20971185)
- [the compound binds to Copper] which results in increased expression of MT1G mRNA (PMID 20971185)
- [the compound binds to Copper] which results in increased expression of MT1H mRNA (PMID 20971185)
- [the compound binds to Copper] which results in increased expression of MT1HL1 mRNA (PMID 20971185)
- [the compound binds to Copper] which results in increased expression of MT1M mRNA (PMID 20971185)
- [the compound binds to Copper] which results in increased expression of MT1X mRNA (PMID 20971185)
- [the compound binds to Copper] which results in increased expression of MT2A mRNA (PMID 20971185)
- [the compound binds to Copper] which results in decreased expression of MTAP mRNA (PMID 20971185)
- [the compound binds to Copper] which results in decreased expression of MTARC1 mRNA (PMID 20971185)
- [the compound binds to Copper] which results in decreased expression of MTARC2 mRNA (PMID 20971185)
- [the compound binds to Copper] which results in decreased expression of MTCL1 mRNA (PMID 20971185)
- [the compound binds to Copper] which results in decreased expression of MTFMT mRNA (PMID 20971185)
- [the compound binds to Copper] which results in decreased expression of MTHFD1 mRNA (PMID 20971185)
- [the compound binds to Copper] which results in increased expression of MTHFD2L mRNA (PMID 20971185)
- [the compound binds to Copper] which results in increased expression of MTMR11 mRNA (PMID 20971185)
- [the compound binds to Copper] which results in decreased expression of MTMR4 mRNA (PMID 20971185)
- [the compound binds to Copper] which results in decreased expression of MVB12B mRNA (PMID 20971185)
- [the compound binds to Copper] which results in increased expression of MXD1 mRNA (PMID 20971185)
- [the compound binds to Copper] which results in decreased expression of MXRA7 mRNA (PMID 20971185)
- [the compound binds to Copper] which results in decreased expression of MYB mRNA (PMID 20971185)
- [the compound binds to Copper] which results in decreased expression of MYBBP1A mRNA (PMID 20971185)
- [the compound binds to Copper] which results in decreased expression of MYC mRNA (PMID 20971185)
- [the compound binds to Copper] which results in decreased expression of MYCBP mRNA (PMID 20971185)
- [the compound binds to Copper] which results in decreased expression of MYH10 mRNA (PMID 20971185)
- [the compound binds to Copper] which results in increased expression of MYLIP mRNA (PMID 20971185)
- [the compound binds to Copper] which results in increased expression of MYLK mRNA (PMID 20971185)
- [the compound binds to Copper] which results in increased expression of MYO5A mRNA (PMID 20971185)
- [the compound binds to Copper] which results in increased expression of N4BP2 mRNA (PMID 20971185)
- [the compound binds to Copper] which results in increased expression of N4BP2L2 mRNA (PMID 20971185)
- [the compound binds to Copper] which results in decreased expression of NAA15 mRNA (PMID 20971185)
- [the compound binds to Copper] which results in increased expression of NAA38 mRNA (PMID 20971185)
- [the compound binds to Copper] which results in decreased expression of NAA40 mRNA (PMID 20971185)
- [the compound binds to Copper] which results in decreased expression of NACC1 mRNA (PMID 20971185)
- [the compound binds to Copper] which results in increased expression of NALCN mRNA (PMID 20971185)
- [the compound binds to Copper] which results in increased expression of NANOS1 mRNA (PMID 20971185)
- [the compound binds to Copper] which results in increased expression of NAP1L2 mRNA (PMID 20971185)
- [the compound binds to Copper] which results in decreased expression of NASP mRNA (PMID 20971185)
- [the compound binds to Copper] which results in decreased expression of NAT10 mRNA (PMID 20971185)
- [the compound binds to Copper] which results in decreased expression of NAT14 mRNA (PMID 20971185)
- [the compound binds to Copper] which results in increased expression of NAV3 mRNA (PMID 20971185)
- [the compound binds to Copper] which results in increased expression of NBR2 mRNA (PMID 20971185)
- [the compound binds to Copper] which results in decreased expression of NCAPD2 mRNA (PMID 20971185)
- [the compound binds to Copper] which results in decreased expression of NCAPD3 mRNA (PMID 20971185)
- [the compound binds to Copper] which results in decreased expression of NCAPG mRNA (PMID 20971185)
- [the compound binds to Copper] which results in decreased expression of NCAPH mRNA (PMID 20971185)
- [the compound binds to Copper] which results in increased expression of NCF2 mRNA (PMID 20971185)
- [the compound binds to Copper] which results in increased expression of NCOA3 mRNA (PMID 20971185)
- [the compound binds to Copper] which results in increased expression of NCOA7 mRNA (PMID 20971185)
- [the compound binds to Copper] which results in decreased expression of NDC1 mRNA (PMID 20971185)
- [the compound binds to Copper] which results in decreased expression of NDC80 mRNA (PMID 20971185)
- [the compound binds to Copper] which results in increased expression of NDRG1 mRNA (PMID 20971185)
- [the compound binds to Copper] which results in increased expression of NEAT1 mRNA (PMID 20971185)
- [the compound binds to Copper] which results in decreased expression of NEFL mRNA (PMID 20971185)
- [the compound binds to Copper] which results in decreased expression of NEIL2 mRNA (PMID 20971185)
- [the compound binds to Copper] which results in decreased expression of NEK2 mRNA (PMID 20971185)
- [the compound binds to Copper] which results in decreased expression of NEK6 mRNA (PMID 20971185)
- [the compound binds to Copper] which results in decreased expression of NELL2 mRNA (PMID 20971185)
- [the compound binds to Copper] which results in decreased expression of NES mRNA (PMID 20971185)
- [the compound binds to Copper] which results in increased expression of NEU1 mRNA (PMID 20971185)
- [the compound binds to Copper] which results in increased expression of NFAT5 mRNA (PMID 20971185)
- [the compound binds to Copper] which results in decreased expression of NFIA mRNA (PMID 20971185)
- [the compound binds to Copper] which results in increased expression of NFIL3 mRNA (PMID 20971185)
- [the compound binds to Copper] which results in increased expression of NGF mRNA (PMID 20971185)
- [the compound binds to Copper] which results in increased expression of NIBAN1 mRNA (PMID 20971185)
- [the compound binds to Copper] which results in decreased expression of NIN mRNA (PMID 20971185)
- [the compound binds to Copper] which results in decreased expression of NIPSNAP1 mRNA (PMID 20971185)
- [the compound binds to Copper] which results in increased expression of NIT1 mRNA (PMID 20971185)
- [the compound binds to Copper] which results in increased expression of NLRC4 mRNA (PMID 20971185)
- [the compound binds to Copper] which results in increased expression of NLRP1 mRNA (PMID 20971185)
- [the compound binds to Copper] which results in decreased expression of NME4 mRNA (PMID 20971185)
- [the compound binds to Copper] which results in increased expression of NMNAT2 mRNA (PMID 20971185)
- [the compound binds to Copper] which results in decreased expression of NMU mRNA (PMID 20971185)

Compound: NSC 689534 (MeSH C558013)
